Caption: NosP-associated signal transduction pathways in bacteria. (A) In P. aeruginosa, NO/NosP inhibits NahK autokinase activity and therefore phosphate flux through the associated signaling pathway. This leads to a change in biofilm formation in P. aeruginosa. (B) In V. cholerae, NO/NosP inhibits Vc-NqsK autokinase activity and, therefore, quorum sensing. (C) In L. pneumophilia, NO/NosP inhibits NahK activity, which, in turn, decreases phosphate flux through the associated signaling pathway and may result in the regulation of biofilm formation in this bacterium. (D) In S. oneidensis, NO/NosP inhibits NahK autokinase activity, which decreases phosphate flux to three response regulator proteins: EAL, HtH, and HD-GYP. ?, uncharacterized pathway; NahK, NosP-associated histidine kinase; NosP, NO-sensing protein; Nqsk, NosP-associated quorum-sensing histidine kinase; Vc, Vibrio cholerae.
Paper: Bacterial Heme-Based Sensors of Nitric Oxide. Dominique E. Williams, et al. Antioxid Redox Signal. 2018 Dec 20;29(18):1872-1887. PMC6217740, F7
Pathway figure: Bacterial Heme-Based Sensors of Nitric Oxide
